EC 5.6.1.1: microtubule-severing ATPase

Reaction catalysed:
- n ATP + n H2O + a microtubule = n ADP + n phosphate + (n+1) alpha/beta tubulin heterodimers
Other names: katanin
Comments:
- A member of the AAA-ATPase family, active in splitting microtubules into tubulin dimers in the centrosome.
- Formerly EC 3.6.4.3.
Class: Isomerases (EC 5.-.-.-) > Isomerases altering macromolecular conformation (EC 5.6.-.-) > Enzymes altering polypeptide conformation or assembly (EC 5.6.1.-)

Swiss-Prot proteins (56 in 39 organisms):
- Anopheles gambiae (African malaria mosquito): spas (Q7QBW0)
- Arabidopsis thaliana (Mouse-ear cress): AAA1 (Q9SEX2)
- Bos taurus (Bovine): SPAST (A2VDN5)
- Brugia malayi (Filarial nematode worm): Bm1_53365 (A8QFF6)
- Caenorhabditis briggsae: spas-1 (A8XV40)
- Caenorhabditis elegans: mei-1 (P34808), spas-1 (Q8MNV0)
- Danio rerio (Zebrafish) (Brachydanio rerio): katnal1 (Q5U3S1), katna1 (Q5RII9), spast (Q6NW58)
- Dictyostelium discoideum (Social amoeba): DDB_G0287165 (Q54KQ7)
- Drosophila ananassae (Fruit fly): spas (B3M301)
- Drosophila erecta (Fruit fly): spas (B3P8A3)
- Drosophila grimshawi (Hawaiian fruit fly) (Idiomyia grimshawi): spas (B4JII0)
- Drosophila melanogaster (Fruit fly): spas (Q8I0P1)
- Drosophila mojavensis (Fruit fly): spas (B4K799)
- Drosophila persimilis (Fruit fly): spas (B4G437)
- Drosophila pseudoobscura pseudoobscura (Fruit fly): spas (Q298L4)
- Drosophila sechellia (Fruit fly): spas (B4HGG6)
- Drosophila simulans (Fruit fly): spas (B4QSF0)
- Drosophila virilis (Fruit fly): spas (B4M0H8)
- Drosophila willistoni (Fruit fly): spas (B4NBP4)
- Drosophila yakuba (Fruit fly): spas (B4PL32)
- Gallus gallus (Chicken): KATNA1 (Q1HGK7), SPAST (Q5ZK92)
- Homo sapiens (Human): KATNAL1 (Q9BW62), KATNAL2 (Q8IYT4), KATNA1 (O75449), SPAST (Q9UBP0)
- Ixodes scapularis (Black-legged tick) (Deer tick): spas (B7PXE3)
- Macaca fascicularis (Crab-eating macaque) (Cynomolgus monkey): KATNA1 (Q4R407)
- Mus musculus (Mouse): Katnal1 (Q8K0T4), Katnal2 (Q9D3R6), Katna1 (Q9WV86), Spast (Q9QYY8)
- Naegleria gruberi (Amoeba): NAEGRDRAFT_83257 (D2VS83)
- Nematostella vectensis (Starlet sea anemone): v1g144095 (A7T395)
- Oryctolagus cuniculus (Rabbit): KATNAL1 (B7NZ88)
- Otolemur garnettii (Small-eared galago) (Garnett's greater bushbaby): KATNAL1 (B4USW8)
- Papio anubis (Olive baboon): KATNAL1 (A9RA82)
- Rattus norvegicus (Rat): Katnal1 (Q5XIK7), Katna1 (Q6E0V2), Spast (B2RYN7)
- Saccharomyces cerevisiae (strain ATCC 204508 / S288c) (Baker's yeast): SAP1 (P39955), YTA6 (P40328)
- Salmo salar (Atlantic salmon): katna1 (B5X3X5)
- Schizosaccharomyces pombe (strain 972 / ATCC 24843) (Fission yeast): knk1 (O43078)
- Sorex araneus (Eurasian common shrew) (European shrew): KATNAL1 (B3EX35)
- Strongylocentrotus purpuratus (Purple sea urchin): KATNA1 (O61577)
- Sus scrofa (Pig): SPAST (Q719N1)
- Xenopus laevis (African clawed frog): katnal2 (Q3B8D5), katna1 (Q9PUL2), spast (Q6AZT2)
- Xenopus tropicalis (Western clawed frog) (Silurana tropicalis): katnal2 (A0JMA9), katna1 (Q0IIR9), spast (Q05AS3)
